Pathway figure: Remodelling of bone is controlled by osteoblasts and osteoclasts
Paper: Assessing bone mineralisation in children with chronic kidney disease: what clinical and research tools are available?. A.D. Lalayiannis, et al. Pediatr Nephrol. 2020;35(6):937-957. PMC7184042, F1
Candidate Homo sapiens genes, from OCR of the figure and alias matching: CYP27A1, TCF19, PAX5, TNFRSF11A, TNFSF11, TNFRSF11B, RUNX2

Caption: a Remodelling of bone is controlled by osteoblasts and osteoclasts. Bone formation happens through organic matrix formation (osteoid), that gets mineralised to form bone, and finally undergoes remodelling by resorption and reformation. Calcium and phosphate form hydroxyapatite that deposits in the extracellular compartment, between collagen fibres. Osteoclasts are responsible for bone resorption, removing bone minerals and matrix. Certain biochemical markers reflect bone turnover and bone cell activity. Bone regulators can be grouped broadly into bone turnover factors (e.g. PTH, sclerostin) and bone cell activity indicators (bone formation, e.g. bone-specific alkaline phosphatase (BSAP), osteocalcin (OC), procollagen type I N propeptide (PINP), procollagen type I C propeptide (PICP); bone resorption, e.g. carboxyterminal cross-linking telopeptide of bone collagen (CTX), tartrate-resistant acid phosphatase (TRAP5b)). b Bone resorption is activated by the RANK-RANKL-OPG pathway, which regulates osteoclast differentiation and activation. Osteoclast precursors express RANK, which is activated by its ligand, RANKL, produced by osteoblasts and osteocytes. Osteoprotegerin (OPG), also a product of osteoblasts and osteocytes, is a decoy receptor for RANKL, neutralising the osteoclastic function activated by the RANKL-RANK complex. Thus, the RANKL/OPG ratio is an important determinant of bone mass as it affects mineralisation, alkaline phosphatase, Runx2 and osteocalcin which reflect osteoblast differentiation and bone formation rate. Figure adapted from Charoenphandhu et al. []
